# The Oxacalix[2]Arene[2]Triazine-derived Channel (OAT-C) Family (TC 1.D.223)

Transporter Classification Database family. Class 1: Channels/Pores; subclass 1.D: Non-Ribosomally Synthesized Channels.

The Oxacalix[2]Arene[2]Triazine-derived Channel (OAT-C) Family

Anion transmembrane transport can be mediated by noncovalent molecular interactions. A series of oxacalix[2]arene[2]triazine-derived transporters (1 and 2) bearing anion-π-, hydrogen-, and halogen-bonding sites in rational proximity were designed and synthesized by a one-pot strategy starting from gallic acid ester derivatives and mono- or di-halogen-substituted triazines (Huang et al. 2019). 1H NMR titrations demonstrated efficient binding of 1 and 2 toward Cl- and Br- in solution, giving association constants in the range of 102-104 M-1. Cooperation of anion-π, hydrogen, and halogen bonding was revealed as a driving force for anion binding by single-crystal structures of two complexes and density functional theory calculations. Fluorescence assays indicated that compounds 1 are efficient chloride transporters with effective concentrations (EC50) falling in the range of 3.1-7.4 μM and following an order of 1a > 1b > 1c > 1d. The contribution of halogen bonding and cooperative noncovalent bonds to ion transport was discussed. Transporters 1 exhibit high anticancer activity. In the presence of 1 and KCl (60 mM), the cell survival of HCT116 reduces to 11.9-24.9% with IC50 values in the range of 52.3-66.4 μM.

A monomolecular channel (47) mimics the natural Cl channel (ClC) (Huang et al. 2020). 47 shows pH-dependent Cl transport as well as selectivity (Fig. 31). At pH 6, the channel shows the highest Cl transport with EC50 = 0.075 mol% and selectivity ratio PCl/PK+ = 12.31. The selectivity decreases to 3.39 at pH 7 and 1.51 at pH 8. A further increase in pH to 9 results in a selectivity switch of PCl/PK+ to 0.77. The rapid decrease in Cl transport on increasing the pH is due to the deprotonation of the COOH groups (pKa ∼ 6) at the channel entrance, resulting in repulsion of Cl ions. At pH 9, the phenolic OH (pKa = 8.21) of the central unit gets partially deprotonated and provides attractive forces for K+ transport (Kumar and Madhavan 2023).

pH-Responsive single molecule channel 47 shows gated chloride transport.

Huang et al. 2023 presented the design of a ClC-type single channel molecule. This channel displayed high ion transport activity with a half-maximal effective concentration, EC50 , of 0.10 μM, or 0.075 mol % (channel molecule to lipid ratio), as determined by fluorescent analysis using lucigenin-encapsulated vesicles. Planar bilayer lipid membrane conductance measurements indicated an excellent Cl- /K+ selectivity with a permeability ratio P Cl /P K+ of up to 12.3, which is comparable to the chloride selectivity of natural ClC proteins. Moreover, high anion/anion selectivity (P Cl /P Br = 66.21) and pH-dependent conductance and ion selectivity of the channel molecule were revealed. The ClC-like transport behavior is contributed by the cooperation of hydrogen bonding and anion-π interactions in the central macrocyclic skeleton, and by the existence of pH-responsive terminal phenylalanine residues (Huang et al. 2023).

NOTE: The molecule without the long chains function as ion carriers. By contrast, the molecules with the linkers are channels.